CVS 1123
Canis lupus familiaris, Comparative Toxicogenomics Database, MeSH C101948

CVS 1123 results in decreased activity of protein:
- F2 (PMID 8840864)
